Mechanism Link Between Depression and Osteoporosis
Brain–bone axis dysregulation: Biological code underlying the bidirectional association between depression and musculoskeletal disorders. Yang Li, et al. J Orthop Translat. 2026 Jan;56(NA). PMC12988505, F3

Mechanism Link Between Depression and Osteoporosis. Depression contributes to bone metabolic disorders through interconnected disturbances in immunity, oxidative stress, neuroendocrine signaling, sex hormones, and gut microbiota. Elevated pro-inflammatory cytokines and immune cell imbalances disrupt the osteoimmune microenvironment, promoting osteoclast activation and impairing osteoblast function. Oxidative stress and RANKL-NF-κB activation exacerbate bone loss, while Nrf2-mediated protection is weakened. Neuroendocrine and hormonal dysregulation, including altered serotonin, cortisol, sex hormones, and thyroid hormones, further impair bone formation directly and indirectly via immune-inflammatory pathways. Gut dysbiosis reduces short-chain fatty acid production and disrupts bile acid metabolism, compromising intestinal barrier integrity and amplifying systemic inflammation. Together, these mechanisms form a multidimensional “neuro-immune-endocrine-gut-bone” network underlying depression-associated osteoporosis and highlight potential targets for integrated interventions

Possible Homo sapiens genes, matched automatically to the figure's text: SF1, REST, HMGB1
